Terpenoid biosynthesis in Pogostemon cablin (Patchouli) (Mentha cablin)

Class: Secondary metabolite biosynthesis

Member: Patchoulol synthase, UniProt Q49SP3, EC 4.2.3.70, 4.2.3.87, 4.2.3.93
  (2E,6E)-farnesyl diphosphate + H2O = patchoulol + diphosphate [RHEA:29503] PMID:16970904, PMID:20148554, PMID:2171435, PMID:3038029
  (2E,6E)-farnesyl diphosphate = alpha-guaiene + diphosphate [RHEA:31807] PMID:16970904, PMID:20148554, PMID:2171435
  (2E,6E)-farnesyl diphosphate = delta-guaiene + diphosphate [RHEA:31831] PMID:16970904, PMID:20148554
  Cofactors: Mg(2+), Mn(2+)
  Location: Cytoplasm
  Function: Involved in the biosynthesis of patchoulol. Also produces at least 13 additional sesquiterpene products, including alpha- and beta-patchoulene, alpha-bulnesene, seychellene, pogostol and alpha-guiaene.
Member: Germacrene D synthase 1, UniProt Q49SP4, EC 4.2.3.75
  (2E,6E)-farnesyl diphosphate = (-)-germacrene D + diphosphate [RHEA:12016] PMID:16970904
  Cofactors: Mg(2+)
  Location: Cytoplasm, cytosol
  Function: Sesquiterpene synthase involved in germacrene D biosynthesis. Also produces at least 13 additional sesquiterpene products, including germacrene C and (+)-germacrene A, beta-ylangene, (E)-beta-farnesene and (E,E)-alpha-farnesene.
Member: Germacrene A synthase, UniProt Q49SP5, EC 4.2.3.23
  (2E,6E)-farnesyl diphosphate = (+)-(R)-germacrene A + diphosphate [RHEA:12516] PMID:16970904
  Cofactors: Mg(2+)
  Location: Cytoplasm, cytosol
Member: Germacrene D synthase 2, UniProt Q49SP6, EC 4.2.3.75
  (2E,6E)-farnesyl diphosphate = (-)-germacrene D + diphosphate [RHEA:12016] PMID:16970904
  Cofactors: Mg(2+)
  Location: Cytoplasm, cytosol
Member: Gamma-curcumene synthase, UniProt Q49SP7, EC 4.2.3.94
  (2E,6E)-farnesyl diphosphate = gamma-curcumene + diphosphate [RHEA:32031] PMID:16970904
  Cofactors: Mg(2+)
  Location: Cytoplasm, cytosol
  Function: Sesquiterpene synthase involved in gamma-curcumene biosynthesis.
